Receptor: Kiss1r
Organism: Rattus norvegicus
Protein name: KiSS-1 receptor

Ligands in cell-cell communication lists:
1. Kiss1 (Metastasis-suppressor KiSS-1): listed by ConnectomeDB2025; PMID 11385580, 11457843, 12879005, 15665093, 24900254